Reactions and enzymes of one metabolic pathway
- catechol 1,2-dioxygenase (EC 1.13.11.1); pyrogallol 1,2-oxygenase (EC 1.13.11.35): 1,2,3-trihydroxybenzene + O2 = (2Z,4E)-2-hydroxyhexa-2,4-dienedioate
   note: natural substrates
   ids: KEGG R03246; MetaCyc PYROGALLOL-12-OXYGENASE-RXN; SABIO-RK 3067; BRENDA BR40475,BS260577,BS288899
- 2-hydroxybiphenyl 3-monooxygenase (EC 1.14.13.44): 2,2'-dihydroxybiphenyl + NADH + O2 = 2,2',3-trihydroxybiphenyl + NAD+ + H2O
   note: natural substrates
   ids: MetaCyc RXN-13150; BRENDA BS288337
-  (EC 1.13.11): 2,2,3-trihydroxybiphenyl + dioxygen = (2Z,2E)-2-hydroxy-6-oxo-6-(2-hydroxyphenyl)-hexa-2,4-dienoate + H+
   note: natural substrates
   ids: MetaCyc R607-RXN
-  (EC 1.14.13): 2,2,3-trihydroxybiphenyl + dioxygen + NADH + H+ = 2,2,3,3'-tetrahydroxybiphenyl + NAD+ + H2O
   note: natural substrates
   ids: MetaCyc RXN-13169
-  (EC 1.13.11): 2,2,3,3'-tetrahydroxybiphenyl + dioxygen = (2Z,2E)-2-hydroxy-6-oxo-6-(2,3-dihydroxyphenyl)-hexa-2,4-dienoate + H+
   note: natural substrates
   ids: MetaCyc RXN-13170
- 2-hydroxymuconate tautomerase (EC 5.3.2.6) [Bacillus subtilis subsp. subtilis str. 168 ywhB];  (EC 5.3.2.M1): (2Z,4E)-2-hydroxyhexa-2,4-dienedioate = (3E)-2-oxohex-3-enedioate
   note: |FRAME: CPD-13339| spontaneously converts to |FRAME: CPD-8742| in an aqueous solution, but the process is slow (about a 7-min half-life under the experimental conditions) |CITS: [9573204]|.; natural substrates
   ids: KEGG R03966; MetaCyc RXN-12354,RXN-8529; SABIO-RK 3703; BRENDA BR50210,BS419260,BS419261,BS419897
- 2,6-dioxo-6-phenylhexa-3-enoate hydrolase (EC 3.7.1.8): (2Z,2E)-2-hydroxy-6-oxo-6-(2-hydroxyphenyl)-hexa-2,4-dienoate + H2O = (2Z)-2-hydroxypenta-2,4-dienoate + salicylate + H+
   note: natural substrates
   ids: MetaCyc R608-RXN
- 2,6-dioxo-6-phenylhexa-3-enoate hydrolase (EC 3.7.1.8): (2Z,2E)-2-hydroxy-6-oxo-6-(2,3-dihydroxyphenyl)-hexa-2,4-dienoate + H2O = 2,3-dihydroxybenzoate + (2Z)-2-hydroxypenta-2,4-dienoate + H+
   note: natural substrates
   ids: MetaCyc RXN-13171
- 2-oxo-3-hexenedioate decarboxylase (EC 4.1.1.77): (3E)-2-oxohex-3-enedioate + H+ = (2Z)-2-hydroxypenta-2,4-dienoate + CO2
   note: natural substrates
   ids: MetaCyc 4.1.1.77-RXN
-  (EC 1.14.13); salicylate 1-monooxygenase (EC 1.14.13.1): 2,3-dihydroxybenzoate + NADH + O2 = pyrogallol + CO2 + H2O + NAD+
   note: natural substrates
   ids: MetaCyc RXN-13172; BRENDA BS257934
Gene names in square brackets are Swiss-Prot proteins with that EC number.

Pathway: 2,2'-dihydroxybiphenyl degradation (MetaCyc pathway; reactions matched in BKMS-react)